MNXR151677: 2,4-dihydroxyhept-2-ene-1,7-dioic acid aldolase

Reaction: succinate semialdehyde + pyruvate = 2,4-Dihydroxyhept-2-enedioate
Not balanced or not checked.
Compounds:
- succinate semialdehyde (MNXM172; chebi:57706), C4H5O3, charge -1, SMILES O=CCCC(=O)[O-]
- pyruvate (MNXM23; chebi:15361), C3H3O3, charge -1, SMILES CC(=O)C(=O)[O-]
- 2,4-Dihydroxyhept-2-enedioate (MNXM730267; biggM:24dhhed)
EC numbers: 4.1.2; 4.1.2.52 (4-hydroxy-2-oxoheptanedioate aldolase)

The same reaction in each source database:
- BiGG DHEDAA (2,4-dihydroxyhept-2-ene-1,7-dioic acid aldolase): Pyruvate + Succinic semialdehyde = 2,4-Dihydroxyhept-2-enedioate
